Pathway figure: TNFA signaling pathways to NFKB activation
Paper: Emerging Complexity of Protein Ubiquitination in the NF-κB Pathway. Hasem Habelhah. Genes Cancer. 2010 Jul;1(7):735-747. PMC2990976, F2
Candidate Homo sapiens genes, from OCR of the figure and alias matching: TRADD, TRAF2, TAB2, TAB1

Caption: The TNFα signaling pathways to NF-κB activation. The binding of TNFα to TNFR1 leads to a rapid recruitment of TRADD, RIP1, TRAF2, TRAF5, cIAP1, and cIAP2. Formation of this complex triggers TRAF2/5 and cIAP1/2, in conjunction with UbcH5/Ubc13/Uev1A, to catalyze K63-linked polyubiquitination of RIP1 and autoubiquitination of TRAF2 and/or cIAP1 (not shown). K63 linkage–modified RIP1 then recruits the TAK1/TAB1/TAB2 and IKKα/IKKβ/NEMO complexes, leading to TAK1 activation and TAK1-mediated activation of IKKβ. Simultaneously, K63 linkage–modified TRAF2 and/or cIAP1 recruit the IKKα/IKKβ/NEMO and HOIL-1L/HOIP complexes, resulting in linear ubiquitination of NEMO. Such NEMO ubiquitination leads to more IKK recruitment, promoting further IKK activation via transautophosphorylation and also by stabilizing the TNFR1 complex. Activated IKK then phosphorylates IκBα, resulting in its K48-linked ubiquitination and degradation. This IκBα degradation allows p65/p50 dimer to translocate to the nucleus and activate the expression of genes involved in inflammation, innate immunity, and cell survival.
